Data on one enzyme class from the literature (BRENDA)
Reaction: (S)-lactate = formate + acetaldehyde
Natural substrates and products in Rattus norvegicus: formate + acetaldehyde -> lactate [Gulyi 1987]
Source tissue in Rattus norvegicus: liver [Gulyi 1987]

Enzyme: EC 4.1.2.36: lactate aldolase.
Class: Lyases > Carbon-carbon lyases > Aldehyde-lyases
Synonyms: lactate synthase
KEGG pathways: Pyruvate metabolism
Protein in Rattus norvegicus: studied in [Gulyi 1987]

References:
[Gulyi 1987] Gulyi, M.F.; Silonova, N.V. Various metabolic reactions of formate in animal tissues (1987), Ukr. Biokhim. Zh., 59, 29-35.